Mecp2 (MGI:MGI:99918)
Organism: Mus musculus
Type: Gene Ontology causal activity model

Annotated activities:
- Mecp2 has DNA binding [PMID 18511691]
- Mecp2 has chromatin binding [PMID 15608638, PMID 18334558]
- Mecp2 has double-stranded methylated DNA binding [PMID 14593184]
- Mecp2 has histone reader activity [PMID 17108082]
- Mecp2 has mRNA binding [PMID 15342650]
- Mecp2 has methyl-CpG binding [PMID 17108082]
- Mecp2 acts causally upstream of or within adult locomotory behavior [PMID 16467389]
- Mecp2 acts causally upstream of or within negative regulation of neuron apoptotic process [PMID 17997046]
- Mecp2 acts causally upstream of or within memory [PMID 16399702]
- Mecp2 acts causally upstream of or within post-embryonic development [PMID 16467389]
- Mecp2 acts causally upstream of or within nervous system process involved in regulation of systemic arterial blood pressure [PMID 17544925]
- Mecp2 acts causally upstream of or within response to other organism [PMID 17997046]
- Mecp2 acts causally upstream of or within multicellular organismal response to stress [PMID 17108082]
- Mecp2 acts causally upstream of or within startle response [PMID 18321864]
- Mecp2 acts causally upstream of or within dendrite development [PMID 17532643]
- Mecp2 acts causally upstream of or within regulation of transcription by RNA polymerase II [PMID 16467389]
- Mecp2 acts causally upstream of or within ventricular system development [PMID 18571096]
- Mecp2 acts causally upstream of or within neuron maturation (occurs in cortical layer III; results in maturation of pyramidal neuron) [PMID 15519245]
- Mecp2 acts causally upstream of or within response to hypoxia [PMID 17997046]
- Mecp2 acts causally upstream of or within inositol metabolic process [PMID 17237885]
- Mecp2 acts causally upstream of or within neuromuscular process controlling posture [PMID 11242117]
- Mecp2 acts causally upstream of or within positive regulation of cell population proliferation [PMID 15939091]
- Mecp2 acts causally upstream of or within obsolete histone methylation [PMID 15757975]
- Mecp2 acts causally upstream of or within long-term memory [PMID 16399702]
- Mecp2 acts causally upstream of or within visual learning [PMID 16399702]
- Mecp2 acts causally upstream of or within genomic imprinting (input Dlx5) [PMID 15608638]
- Mecp2 acts causally upstream of or within positive regulation of transcription by RNA polymerase II (occurs in brain) [PMID 17050729]
- Mecp2 acts causally upstream of or within biogenic amine metabolic process [PMID 15975715]
- Mecp2 acts causally upstream of or within regulation of respiratory gaseous exchange by nervous system process [PMID 18321864]
- Mecp2 acts causally upstream of or within behavioral fear response [PMID 16199017]
- Mecp2 acts causally upstream of or within intracellular protein localization [PMID 17296936]
- Mecp2 acts causally upstream of or within negative regulation of transcription by RNA polymerase II (input Dlx5) [PMID 15608638]
- Mecp2 acts causally upstream of or within neuron differentiation [PMID 15345242]
- Mecp2 acts causally upstream of or within cardiolipin metabolic process [PMID 17237885]
- Mecp2 acts causally upstream of or within negative regulation of DNA-templated transcription [PMID 17108082]
- Mecp2 acts causally upstream of or within dendrite development (occurs in cortical layer III; occurs in pyramidal neuron) [PMID 15519245]
- Mecp2 acts causally upstream of or within sensory perception of pain [PMID 18321864]
- Mecp2 acts causally upstream of or within social behavior [PMID 18321864]
- Mecp2 acts causally upstream of or within long-term synaptic potentiation [PMID 16087343]
- Mecp2 acts causally upstream of or within genomic imprinting [GO_REF:0000008]
- Mecp2 acts causally upstream of or within positive regulation of transcription by RNA polymerase II (input Uqcrc1) [PMID 16782889]
- Mecp2 acts causally upstream of or within regulation of gene expression [PMID 18203756]
- Mecp2 acts causally upstream of or within epigenetic regulation of gene expression [PMID 17532643]
- Mecp2 acts causally upstream of or within positive regulation of DNA-templated transcription [PMID 18511691]
- Mecp2 acts causally upstream of or within neuron projection development [PMID 15345242]
- Mecp2 acts causally upstream of or within cerebellum development [PMID 18571096]
- Mecp2 acts causally upstream of or within phosphatidylcholine metabolic process [PMID 17237885]
- Mecp2 acts causally upstream of or within obsolete regulation of histone H3-K9 methylation (input Dlx5) [PMID 15608638]
- Mecp2 acts causally upstream of or within learning [PMID 18321864]
- Mecp2 acts causally upstream of or within proprioception [PMID 16467389]
- Mecp2 acts causally upstream of or within excitatory postsynaptic potential [PMID 17920015]
- Mecp2 acts causally upstream of or within neuromuscular process [PMID 16199017]
- Mecp2 acts causally upstream of or within embryo development [PMID 8563762]
- Mecp2 acts causally upstream of or within neuron maturation [PMID 17532643]
- Mecp2 acts causally upstream of or within synapse assembly [PMID 17920015]
- Mecp2 acts causally upstream of or within triglyceride metabolic process [PMID 30137367]
- Mecp2 acts causally upstream of or within obsolete histone acetylation [PMID 15757975]
- Mecp2 acts causally upstream of or within heterochromatin formation [PMID 15608638]
- Mecp2 acts causally upstream of or within chemical synaptic transmission [PMID 16399702]
- Mecp2 acts causally upstream of or within respiratory gaseous exchange by respiratory system [PMID 11242117]
- Mecp2 acts causally upstream of or within glucocorticoid metabolic process [PMID 17108082]
- Mecp2 acts causally upstream of or within L-glutamine metabolic process [PMID 17237885]
- Mecp2 acts causally upstream of or within negative regulation of transcription by RNA polymerase II [PMID 10888872]
- Mecp2 acts causally upstream of or within brain development [PMID 18571096]
- Mecp2 acts causally upstream of or within negative regulation of transcription by RNA polymerase II (input Dlx6) [PMID 15608638]
- Mecp2 acts causally upstream of or within positive regulation of transcription by RNA polymerase II (occurs in brain; input Bdnf) [PMID 17050729]
- Mecp2 acts causally upstream of or within regulation of synaptic plasticity [PMID 16399702]
- Mecp2 has promoter-specific chromatin binding; input Uqcrc1 [PMID 16782889]
- Mecp2 has protein binding; input Atrx [PMID 17296936]
- Mecp2 has protein binding; input Creb1 [PMID 18511691]
- Mecp2 has siRNA binding [PMID 15342650]
- Mecp2 has transcription factor binding; input Sin3a [PMID 14593184]
Other statements:
- Mecp2 (located in cytoplasm) [PMID 17546630]
- Mecp2 (located in cytosol (part of cerebral cortex; part of astrocyte)) [PMID 15939091]
- Mecp2 (located in heterochromatin) [PMID 14519686]
- Mecp2 (located in heterochromatin) [PMID 18334558]
- Mecp2 (located in nucleus (part of cerebral cortex; part of astrocyte)) [PMID 15939091]
- Mecp2 (located in nucleus) [PMID 16199017]
- Mecp2 (located in nucleus) [PMID 18334558]